L-methionine biosynthesis via salvage pathway in Geobacillus sp. (strain WCH70)

Class: Amino-acid biosynthesis

Sub-pathway: S-methyl-5-thio-alpha-D-ribose 1-phosphate from S-methyl-5'-thioadenosine (hydrolase route)
Step 1 of 2: 5'-methylthioadenosine/S-adenosylhomocysteine nucleosidase, gene mtnN (GWCH70_2476), UniProt C5D4X9, EC 3.2.2.9
  S-adenosyl-L-homocysteine + H2O = S-(5-deoxy-D-ribos-5-yl)-L-homocysteine + adenine [RHEA:17805]
  S-methyl-5'-thioadenosine + H2O = 5-(methylsulfanyl)-D-ribose + adenine [RHEA:13617]
  5'-deoxyadenosine + H2O => 5-deoxy-D-ribose + adenine [RHEA:29859]
  Function: Catalyzes the irreversible cleavage of the glycosidic bond in both 5'-methylthioadenosine (MTA) and S-adenosylhomocysteine (SAH/AdoHcy) to adenine and the corresponding thioribose, 5'-methylthioribose and S-ribosylhomocysteine, respectively. Also cleaves 5'-deoxyadenosine, a toxic by-product of radical S-adenosylmethionine (SAM) enzymes, into 5-deoxyribose and adenine.
  Evidence for the pathway: by sequence model
Step 2 of 2: Methylthioribose kinase, gene mtnK (GWCH70_0847), UniProt C5D7U6, EC 2.7.1.100
  5-(methylsulfanyl)-D-ribose + ATP = 5-(methylsulfanyl)-alpha-D-ribose 1-phosphate + ADP + H(+) [RHEA:22312]
  Evidence for the pathway: by sequence model

Sub-pathway: L-methionine from S-methyl-5-thio-alpha-D-ribose 1-phosphate
Step 1 of 6: Methylthioribose-1-phosphate isomerase, gene mtnA (GWCH70_0846), UniProt C5D7U5, EC 5.3.1.23
  5-(methylsulfanyl)-alpha-D-ribose 1-phosphate = 5-(methylsulfanyl)-D-ribulose 1-phosphate [RHEA:19989]
  Function: Catalyzes the interconversion of methylthioribose-1-phosphate (MTR-1-P) into methylthioribulose-1-phosphate (MTRu-1-P).
  Evidence for the pathway: by sequence model
Step 2 of 6: Methylthioribulose-1-phosphate dehydratase, gene mtnB (GWCH70_0852), UniProt C5D7V1, EC 4.2.1.109
  5-(methylsulfanyl)-D-ribulose 1-phosphate = 5-methylsulfanyl-2,3-dioxopentyl phosphate + H2O [RHEA:15549]
  Cofactors: Zn(2+)
  Evidence for the pathway: by sequence model
Step 3 of 6: 2,3-diketo-5-methylthiopentyl-1-phosphate enolase, gene mtnW (GWCH70_0850), UniProt C5D7U9, EC 5.3.2.5
  5-methylsulfanyl-2,3-dioxopentyl phosphate = 2-hydroxy-5-methylsulfanyl-3-oxopent-1-enyl phosphate [RHEA:18769]
  Cofactors: Mg(2+)
  Evidence for the pathway: by sequence model
